TPP regulon
Clostridium nexile DSM 1787, RegPrecise 3

Biological process: Thiamine biosynthesis
Effector: Thiamine pyrophosphate
Regulator family: RF00059
Regulog: TPP - Clostridiaceae
Regulator type: RNA regulatory element
Size: 11 genes in 4 operons
Method: comparative genomics reconstruction; positions are relative to the first gene's start codon

Regulated operons:
- tenA-thiD-thiE. Element: TACTCAAGCAGGGGG... at -323 (score 70.9); TGTGTTTGCGAGGGA... at -163 (score 49.7). Genes: tenA (CLONEX_00625): Thiaminase II (EC 3.5.99.2); thiD (CLONEX_00626): Phosphomethylpyrimidine kinase (EC 2.7.4.7); thiE (CLONEX_00627): Thiamin-phosphate pyrophosphorylase (EC 2.5.1.3).
- thiT. Element: CAATTTGCTAGGGGA... at -38 (score 60). Genes: thiT (CLONEX_00550): Substrate-specific component ThiT of thiamin ECF transporter.
- thiW-thiM-thiE-thiD-thiC. Element: CAAAAACATAGGGGA... at -166 (score 66.3). Genes: thiW (CLONEX_00816): Substrate-specific component ThiW of predicted thiazole ECF transporter; thiM (CLONEX_00817): Hydroxyethylthiazole kinase (EC 2.7.1.50); thiE (CLONEX_00818): Thiamin-phosphate pyrophosphorylase (EC 2.5.1.3); thiD (CLONEX_00819): Phosphomethylpyrimidine kinase (EC 2.7.4.7); thiC (CLONEX_00820): Thiamine biosynthesis protein ThiC.
- COG0011-thiX. Element: GAAAAGAAATCAGGG... at -226 (score 67.1). Genes: COG0011 (CLONEX_00344): Cytoplasmic thiamin-binding component of thiamin ABC transporter, COG0011 family; thiX (CLONEX_00343): Thiamin ABC transporter, transmembrane component.
